Relations of Homo sapiens MIR4764 in Comparative Toxicogenomics Database, through Pathway Commons

MIR4764 is affected by sodium arsenite [PMID 28972549, 29207610].